dihomo-gamma-linolenyl carnitine (Homo sapiens): relations recorded in Recon X
The pairs below are inferred automatically from reactions and complexes. Any citations are for those, not for the pair itself.

dihomo-gamma-linolenyl carnitine is produced from (R)-carnitine; all-cis-icosa-8,11,14-trienoyl-CoA.
dihomo-gamma-linolenyl carnitine is used to produce (R)-carnitine; all-cis-icosa-8,11,14-trienoyl-CoA.
dihomo-gamma-linolenyl carnitine reacts with coenzyme A(4-).